Compound: N(6)-[(Indol-3-yl)acetyl]-L-lysine
KEGG compound C04211
Also called: N6-[(Indol-3-yl)acetyl]-L-lysine

## Properties
Formula: C16H21N3O3
Exact mass: 303.1583
Mol weight: 303.36

## Reactions
ATP + Indole-3-acetate + L-Lysine <=> ADP + Orthophosphate + N(6)-[(Indol-3-yl)acetyl]-L-lysine (R03095, EC 6.3.2.20)

## Cross-references
PubChem: 6884
NIKKAJI: J2.341.035D
